Downregulation of the LncRNA MEG3 Promotes Osteogenic Differentiation of BMSCs and Bone Repairing by Activating Wnt/Beta-Catenin Signaling Pathway
Downregulation of the LncRNA MEG3 Promotes Osteogenic Differentiation of BMSCs and Bone Repairing by Activating Wnt/β-Catenin Signaling Pathway. Juan Liu, et al. J Clin Med. 2022 Jan;11(2):395. PMC8781453, SF1

Scheme diagram of MEG3 knockdown promotes osteogenic differentiation of BMSCs by activating Wnt/β-catenin pathway.

Text mining of the figure suggests these Homo sapiens genes: DKK1, CTNNB1, MEG3
